butyrate
Type: small molecule
Organism: Homo sapiens
Identifier: CHEBI:17968

Curated causal relations that act on it:
1. ACSM3 (Acyl-coenzyme A synthetase ACSM3, mitochondrial) down-regulates the quantity of butyrate (small molecule) by chemical modification.
  Evidence (PMID 40953271; Homo sapiens): Acyl-CoA synthetase medium-chain family member 3 (ACSM3) mainly accounts for catalyzing the MCFAs to produce the corresponding acyl-CoA, which is crucial for FAO